Candidate Homo sapiens genes, from OCR of the figure and alias matching: TBK1, IRF3, CGAS

Caption: cGAS-STING pathway. Exogenous DNA from dying cell, tumor cell, virus and bacteria, and endogenous DNA leakage from mitochondria, interact with the cytosolic DNA sensor cGAS in a sequence-independent way, promoting a conformational change of cGAS to catalyze the formation of 2′,3′-cyclic GMP-AMP (cGAMP). The cGAS activation as well as cGAMP synthase activate protein STING, in which the STING undergoes endoplasmic reticulum (ER)-to-Golgi trafficking and tetramer formation via a higher-order oligomerization. Palmitoylation of STING in Golgi is proposed for TANK binding kinase 1 (TBK1) as well as interferon regulatory factor 3 (IRF3) recruitment. The STING tetramerization induces recruitment and activation of TBK1 dimers, and TBK1 transphosphorylates STING at its C-terminal domains for IRF3 activation. The IRF3 then displaces to the nucleus and induces immune-stimulated genes and type I IFN expression. The nuclear factor kappa-light-chain-enhancer of activated B cells (NF-κB) signaling can also be activated by STING. Abbreviations: cGAMP, 2′,3′-cyclic GMP-AMP; ER, endoplasmic reticulum; IRF3, interferon regulatory factor 3; NF-κB, nuclear factor kappa-light-chain-enhancer of activated B cells; TBK1, TANK-binding kinase 1
Paper: cGAS-STING, an important pathway in cancer immunotherapy. Minlin Jiang, et al. J Hematol Oncol. 2020;13:81. PMC7310007, F2
Pathway figure: cGAS-STING pathway
